Caption: Tissue homeostasis requires a fine balance of matrix production and breakdown. Yet when the balance breaks, here due to somatic mutations in one of two genes (i.e., PKD1 or PKD2, collectively referred to as PKD), there is an observed increased proliferation of matrix producing cells (e.g., myofibroblasts and Mφ), leading to excess ECM synthesis. To make matters worse in rodent models of PKD and also in people suffering with this condition, elevated levels of TIMPs have been identified. TIMPs inhibit the activity of the molecules that break down matrix (MMPs), further contributing to the establishment of fibrosis, which ultimately leads to organ failure. On the contrary, in the healthy kidney, there is both a lower rate of ECM production and also a tightly controlled ECM breakdown pathway.
Paper: The Controversial Role of Fibrosis in Autosomal Dominant Polycystic Kidney Disease. Maria Fragiadaki, et al. Int J Mol Sci. 2020 Dec;21(23):8936. PMC7728143, F2
Pathway figure: Controversial Role of Fibrosis in Autosomal Dominant Polycystic Kidney Disease
